One subsystem of iECSF_1327, a genome-scale metabolic model of Escherichia coli SE15: 179 reactions and 155 genes.

1. 3-hydroxycinnamate hydroxylase, EC 1.14.13.127
   3-hydroxycinnamic acid + H+ + NADH + O2 => 2,3-dihydroxicinnamic acid + H2O + NAD+  (cytosol)
   Genes: ECSF_0318

2. 2,3-dihydroxycinnamate 1,2-dioxygenase, EC 1.13.11.16
   2,3-dihydroxicinnamic acid + O2 => H+ + 2-hydroxy-6-ketononatrienedioate  (cytosol)
   Genes: ECSF_0319

3. 2-hydroxy-6-ketononotrienedioate hydrolase, EC 3.7.1.14
   H2O + 2-hydroxy-6-ketononatrienedioate => Fumarate + H+ + 2-Oxopent-4-enoate  (cytosol)
   Genes: ECSF_0320

4. 2-oxopent-4-enoate hydratase, EC 4.2.1.80
   H2O + 2-Oxopent-4-enoate => 4-Hydroxy-2-oxopentanoate  (cytosol)
   Genes: ECSF_0321

5. 4-hydroxy-2-oxopentanoate aldolase, EC 4.1.3.39, 4.1.2.n4
   4-Hydroxy-2-oxopentanoate => Acetaldehyde + Pyruvate  (cytosol)
   Genes: ECSF_0323

6. Aldehyde dehydrogenase (acetaldehyde, NADP), EC 1.2.1.4, 1.2.1.-, 1.2.1.5
   Acetaldehyde + H2O + NADP+ => Acetate + 2 H+ + NADPH  (cytosol)
   Genes: ECSF_3423

7. 2-dehydro-3-deoxy-6-phosphogalactonate aldolase, EC 4.1.2.21, 4.1.2.55
   2-Dehydro-3-deoxy-D-galactonate 6-phosphate <=> Glyceraldehyde 3-phosphate + Pyruvate  (cytosol)
   Genes: ECSF_3537

8. Tagatose-bisphosphate aldolase, EC 4.1.2.40
   D-Tagatose 1,6-biphosphate <=> Dihydroxyacetone phosphate + Glyceraldehyde 3-phosphate  (cytosol)
   Genes: (ECSF_2968 and ECSF_2975) or (ECSF_1977 and ECSF_1978)

9. Glycerol-3-phosphate dehydrogenase (NADP), EC 1.1.1.94
   Glycerol 3-phosphate + NADP+ <=> Dihydroxyacetone phosphate + H+ + NADPH  (cytosol)
   Genes: ECSF_3444

10. L-fuculose 1-phosphate aldolase, EC 4.1.2.17
   L-Fuculose 1-phosphate <=> Dihydroxyacetone phosphate + L-Lactaldehyde  (cytosol)
   Genes: ECSF_2532 or ECSF_2591

11. Rhamnulose-1-phosphate aldolase, EC 4.1.2.19
   L-Rhamnulose 1-phosphate <=> Dihydroxyacetone phosphate + L-Lactaldehyde  (cytosol)
   Genes: ECSF_3763

12. Lactaldehyde dehydrogenase, EC 1.2.1.22
   H2O + L-Lactaldehyde + NAD+ => 2 H+ + L-Lactate + NADH  (cytosol)
   Genes: ECSF_1343

13. Lacaldehyde reductase (S-propane-1,2-diol forming), EC 1.1.1.77
   H+ + L-Lactaldehyde + NADH <=> (S)-Propane-1,2-diol + NAD+  (cytosol)
   Genes: ECSF_2590

14. Methylisocitrate lyase, EC 4.1.3.30
   Methylisocitrate <=> Pyruvate + Succinate  (cytosol)
   Genes: ECSF_0307

15. Propanoyl-CoA: succinate CoA-transferase, EC 2.8.3.1
   Propanoyl-CoA + Succinate => Propionate (n-C3:0) + Succinyl-CoA  (cytosol)
   Genes: ECSF_2710

16. Acetate-CoA ligase (ADP-forming), EC 6.2.1.13
   ATP + CoA + Propionate (n-C3:0) => ADP + Phosphate + Propanoyl-CoA  (cytosol)
   Genes: ECSF_3942

17. 2-methylcitrate synthase, EC 2.3.3.5
   H2O + Oxaloacetate + Propanoyl-CoA => 2-Methylcitrate + CoA + H+  (cytosol)
   Genes: ECSF_0308

18. 2-methylcitrate dehydratase, EC 4.2.1.79
   2-Methylcitrate => Cis-2-Methylaconitate + H2O  (cytosol)
   Genes: ECSF_0309

19. 2-methylisocitrate dehydratase, EC 4.2.1.99
   Cis-2-Methylaconitate + H2O <=> Methylisocitrate  (cytosol)
   Genes: ECSF_0131

20. Phosphate acetyltransferase, EC 2.3.1.8, 2.3.1.222
   Phosphate + Propanoyl-CoA => CoA + Propanoyl phosphate  (cytosol)
   Genes: ECSF_2174

21. Propionate kinase, EC 2.7.2.15
   ADP + Propanoyl phosphate <=> ATP + Propionate (n-C3:0)  (cytosol)
   Genes: ECSF_2955

22. Methylmalonyl-CoA mutase
   Succinyl-CoA => (S)-Methylmalonyl-CoA  (cytosol)
   Genes: ECSF_2710

23. Methylmalonyl-CoA mutase, EC 5.4.99.2
   Succinyl-CoA => (R)-Methylmalonyl-CoA  (cytosol)
   Genes: ECSF_2710

24. 3-(3-hydroxy-phenyl)propionate hydroxylase, EC 1.14.13.127
   3-(3-hydroxy-phenyl)propionate + H+ + NADH + O2 => 3-(2,3-Dihydroxyphenyl)propanoate + H2O + NAD+  (cytosol)
   Genes: ECSF_0318

25. 2,3-dihydroxypheylpropionate 1,2-dioxygenase, EC 1.13.11.16
   3-(2,3-Dihydroxyphenyl)propanoate + O2 => H+ + 2-Hydroxy-6-oxonona-2,4-diene-1,9-dioate  (cytosol)
   Genes: ECSF_0319

26. 2-hydroxy-6-ketonona-2,4-dienedioic acid hydrolase, EC 3.7.1.14
   H2O + 2-Hydroxy-6-oxonona-2,4-diene-1,9-dioate => H+ + 2-Oxopent-4-enoate + Succinate  (cytosol)
   Genes: ECSF_0320

27. Arabinose-5-phosphate isomerase, EC 5.3.1.13
   D-Ribulose 5-phosphate <=> D-Arabinose 5-phosphate  (cytosol)
   Genes: ECSF_3029 or ECSF_2502

28. Alpha-amylase
   1,4-alpha-D-glucan => Maltohexaose  (cytosol)
   Genes: ECSF_1780

29. Amylomaltase (maltohexaose), EC 2.4.1.25
   Maltose + Maltohexaose => D-Glucose + Maltoheptaose  (cytosol)
   Genes: ECSF_3238

30. D-glucose O-acetyltransferase, EC 2.3.1.79
   Acetyl-CoA + D-Glucose <=> 6-Acetyl-D-glucose + CoA  (cytosol)
   Genes: ECSF_0419

31. Xylose isomerase, EC 5.3.1.5
   D-Glucose <=> D-Fructose  (cytosol)
   Genes: ECSF_3400

32. Hexokinase (D-fructose:ATP), EC 2.7.1.1, 2.7.1.4
   ATP + D-Fructose => ADP + D-Fructose 6-phosphate + H+  (cytosol)
   Genes: ECSF_0355

33. Allulose 6-phosphate epimerase, EC 5.1.3.-
   Allulose 6-phosphate <=> D-Fructose 6-phosphate  (cytosol)
   Genes: ECSF_3966

34. D-fructose 6-phosphate phosphatase
   D-Fructose 6-phosphate + H2O => D-Fructose + Phosphate  (cytosol)
   Genes: ECSF_0746

35. Mannitol-1-phosphate 5-dehydrogenase, EC 1.1.1.17
   D-Mannitol 1-phosphate + NAD+ <=> D-Fructose 6-phosphate + H+ + NADH  (cytosol)
   Genes: ECSF_3432

36. Mannose-6-phosphate isomerase, EC 5.3.1.8
   D-Mannose 6-phosphate <=> D-Fructose 6-phosphate  (cytosol)
   Genes: ECSF_1474

37. Sorbitol-6-phosphate dehydrogenase, EC 1.1.1.140
   NAD+ + D-Sorbitol 6-phosphate <=> D-Fructose 6-phosphate + H+ + NADH  (cytosol)
   Genes: ECSF_2499

38. Maltodextrin phosphorylase (maltoheptaose), EC 2.4.1.1
   Maltoheptaose + Phosphate <=> D-Glucose 1-phosphate + Maltohexaose  (cytosol)
   Genes: ECSF_3239

39. Maltodextrin phosphorylase (maltopentaose), EC 2.4.1.1
   Maltopentaose + Phosphate <=> D-Glucose 1-phosphate + Maltotetraose  (cytosol)
   Genes: ECSF_3239

40. Maltodextrin phosphorylase (maltohexaose), EC 2.4.1.1
   Maltohexaose + Phosphate <=> D-Glucose 1-phosphate + Maltopentaose  (cytosol)
   Genes: ECSF_3239

41. Phosphoglucomutase, EC 5.4.2.2, 5.4.2.8, 5.4.2.5
   D-Glucose 1-phosphate <=> D-Glucose 6-phosphate  (cytosol)
   Genes: ECSF_2488 or ECSF_0626

42. Alpha,alpha-trehalose-phosphate synthase (UDP-forming), EC 2.4.1.15
   D-Glucose 6-phosphate + UDPglucose => H+ + Alpha,alpha'-Trehalose 6-phosphate + UDP  (cytosol)
   Genes: ECSF_1752

43. Trehalose-6-phosphate hydrolase, EC 3.2.1.93, 3.2.1.122
   H2O + Alpha,alpha'-Trehalose 6-phosphate => D-Glucose 6-phosphate + D-Glucose  (cytosol)
   Genes: ECSF_4128

44. Trehalose-phosphatase, EC 3.1.3.12
   H2O + Alpha,alpha'-Trehalose 6-phosphate => Phosphate + Trehalose  (cytosol)
   Genes: ECSF_1753

45. Alpha,alpha-trehalase, EC 3.2.1.28
   H2O + Trehalose => 2 D-Glucose  (cytosol)
   Genes: ECSF_3347

46. UDPglucose--hexose-1-phosphate uridylyltransferase, EC 2.7.7.12
   Alpha-D-Galactose 1-phosphate + UDPglucose <=> D-Glucose 1-phosphate + UDPgalactose  (cytosol)
   Genes: ECSF_0684

47. UDPglucose 4-epimerase, EC 5.1.3.2
   UDPglucose <=> UDPgalactose  (cytosol)
   Genes: ECSF_0685

48. Amylomaltase (maltopentaose), EC 2.4.1.25
   Maltose + Maltopentaose => D-Glucose + Maltohexaose  (cytosol)
   Genes: ECSF_3238

49. Maltodextrin glucosidase (maltohexaose), EC 3.2.1.20
   H2O + Maltohexaose => D-Glucose + Maltopentaose  (cytosol)
   Genes: ECSF_0363

50. Maltodextrin glucosidase (maltopentaose), EC 3.2.1.20, 3.2.1.74
   H2O + Maltopentaose => D-Glucose + Maltotetraose  (cytosol)
   Genes: ECSF_0363

51. Amylomaltase (maltotetraose), EC 2.4.1.25
   Maltose + Maltotetraose => D-Glucose + Maltopentaose  (cytosol)
   Genes: ECSF_3238

52. Maltodextrin glucosidase (maltotetraose)
   H2O + Maltotetraose => D-Glucose + Maltotriose  (cytosol)
   Genes: ECSF_0363

53. Amylomaltase (maltotriose), EC 2.4.1.25
   Maltose + Maltotriose => D-Glucose + Maltotetraose  (cytosol)
   Genes: ECSF_3238

54. Maltodextrin glucosidase (maltotriose), EC 3.2.1.20
   H2O + Maltotriose => D-Glucose + Maltose  (cytosol)
   Genes: ECSF_0363

55. Maltose O-acetyltransferase, EC 2.3.1.79
   Acetyl-CoA + Maltose <=> Acetyl-maltose + CoA  (cytosol)
   Genes: ECSF_0419

56. Maltodextrin glucosidase (maltoheptaose), EC 3.2.1.20
   H2O + Maltoheptaose => D-Glucose + Maltohexaose  (cytosol)
   Genes: ECSF_0363

57. Alpha-amylase (periplasm)
   1,4-alpha-D-glucan => Maltohexaose  (periplasm)
   Genes: ECSF_3406

58. Arbutin 6-phosphate glucohydrolase, EC 3.2.1.86
   Arbutin 6-phosphate + H2O => D-Glucose 6-phosphate + Hydroquinone  (cytosol)
   Genes: ECSF_2696

59. Acetyl-CoA:acetoacetyl-CoA transferase, EC 2.8.3.9, 2.8.3.8
   Acetoacetate + Acetyl-CoA => Acetoacetyl-CoA + Acetate  (cytosol)
   Genes: ECSF_2103 and ECSF_2104

60. N-acetylmuramate 6-phosphate hydrolase, EC 4.2.1.126
   N-acetylmuramate 6-phosphate + H2O => N-Acetyl-D-glucosamine 6-phosphate + D-Lactate  (cytosol)
   Genes: ECSF_2290

61. N-acetylglucosamine-6-phosphate deacetylase, EC 3.5.1.25
   N-Acetyl-D-glucosamine 6-phosphate + H2O => Acetate + D-Glucosamine 6-phosphate  (cytosol)
   Genes: ECSF_0605

62. Glucosamine-6-phosphate deaminase, EC 3.5.99.6
   D-Glucosamine 6-phosphate + H2O => D-Fructose 6-phosphate + Ammonium  (cytosol)
   Genes: ECSF_0606

63. N-acetylmannosamine 6-phosphate epimerase, EC 5.1.3.9
   N-Acetyl-D-mannosamine 6-phosphate <=> N-Acetyl-D-glucosamine 6-phosphate  (cytosol)
   Genes: ECSF_3048

64. N-Acetylneuraminate lyase, EC 4.1.3.3
   N-Acetylneuraminate => N-Acetyl-D-mannosamine + Pyruvate  (cytosol)
   Genes: ECSF_3050

65. N-acetyl-D-mannosamine kinase, EC 2.7.1.60
   N-Acetyl-D-mannosamine + ATP => N-Acetyl-D-mannosamine 6-phosphate + ADP + H+  (cytosol)
   Genes: ECSF_3047

66. Adenosine hydrolase, EC 3.2.2.8, 3.2.2.7, 3.2.2.1
   Adenosine + H2O => Adenine + D-Ribose  (cytosol)
   Genes: ECSF_0031

67. Ribokinase, EC 2.7.1.15
   ATP + D-Ribose => ADP + H+ + Alpha-D-Ribose 5-phosphate  (cytosol)
   Genes: ECSF_3600

68. Phosphopentomutase, EC 5.4.2.7, 5.4.2.2
   Alpha-D-Ribose 1-phosphate <=> Alpha-D-Ribose 5-phosphate  (cytosol)
   Genes: ECSF_3201 or ECSF_4316

69. Ribose 5-phosphate phosphatase
   H2O + Alpha-D-Ribose 5-phosphate => Phosphate + D-Ribose  (cytosol)
   Genes: ECSF_0746

70. Alcohol dehydrogenase (glycerol), EC 1.1.1.72, 1.1.1.21
   D-Glyceraldehyde + H+ + NADH <=> Glycerol + NAD+  (cytosol)
   Genes: ECSF_0327

71. Glycerol dehydrogenase, EC 1.1.1.6
   Glycerol + NAD+ => Dihydroxyacetone + H+ + NADH  (cytosol)
   Genes: ECSF_3807

72. Dihydroxyacetone phosphotransferase, EC 2.7.1.121
   Dihydroxyacetone + Phosphoenolpyruvate => Dihydroxyacetone phosphate + Pyruvate  (cytosol)
   Genes: ECSF_1150 and ECSF_1149 and ECSF_1148 and ECSF_2279 and ECSF_2280

73. Glycerol kinase, EC 2.7.1.30
   ATP + Glycerol => ADP + Glycerol 3-phosphate + H+  (cytosol)
   Genes: ECSF_3786

74. Glycerol-3-phosphatase, EC 3.1.3.2, 3.1.3.21
   Glycerol 3-phosphate + H2O => Glycerol + Phosphate  (cytosol)
   Genes: ECSF_0746

75. Aldehyde dehydrogenase (propanal, NADP)
   H2O + NADP+ + Propanal => 2 H+ + NADPH + Propionate (n-C3:0)  (cytosol)
   Genes: ECSF_3423

76. Aldehyde dehydrogenase (butanal, NAD)
   Butanal + H2O + NAD+ => Butyrate (n-C4:0) + 2 H+ + NADH  (cytosol)

77. Acetyl-CoA:butyrate-CoA transferase, EC 2.8.3.8
   Acetyl-CoA + Butyrate (n-C4:0) => Acetate + Butanoyl-CoA  (cytosol)
   Genes: ECSF_2103 and ECSF_2104

78. Allose kinase, EC 2.7.1.55
   D-Allose + ATP => ADP + D-Allose 6-phosphate + H+  (cytosol)
   Genes: ECSF_3965

79. Allose 6-phosphate isomerase, EC 5.3.1.6
   D-Allose 6-phosphate <=> Allulose 6-phosphate  (cytosol)
   Genes: ECSF_3971

80. Allantoate amidohydrolase, EC 3.5.3.9
   Allantoate + 2 H2O + 2 H+ => CO2 + 2 Ammonium + (-)-Ureidoglycolate  (cytosol)
   Genes: ECSF_0478

81. Ureidoglycolate dehydrogenase, EC 1.1.1.154, 1.1.1.350
   NAD+ + (-)-Ureidoglycolate => H+ + NADH + Oxalureate  (cytosol)
   Genes: ECSF_0479

82. Altronate hydrolase, EC 4.2.1.7
   D-Altronate => 2-Dehydro-3-deoxy-D-gluconate + H2O  (cytosol)
   Genes: ECSF_2934

83. 2-dehydro-3-deoxygluconokinase, EC 2.7.1.45, 2.7.1.178
   2-Dehydro-3-deoxy-D-gluconate + ATP => 2-Dehydro-3-deoxy-D-gluconate 6-phosphate + ADP + H+  (cytosol)
   Genes: ECSF_3354

84. L-arabinose isomerase, EC 5.3.1.4, 5.3.1.5
   L-Arabinose <=> L-Ribulose  (cytosol)
   Genes: ECSF_0067

85. L-ribulokinase (L-ribulose), EC 2.7.1.16
   ATP + L-Ribulose => ADP + H+ + L-Ribulose 5-phosphate  (cytosol)
   Genes: ECSF_0068

86. L-ribulose-phosphate 4-epimerase, EC 5.1.3.4
   L-Ribulose 5-phosphate <=> D-Xylulose 5-phosphate  (cytosol)
   Genes: ECSF_4084 or ECSF_3419 or ECSF_0066

87. L-ascorbate 6-phosphate lactonase, EC 3.1.1.-
   L-ascorbate-6-phosphate + H2O => 3-keto-L-gulonate-6-phosphate + H+  (cytosol)
   Genes: ECSF_4078

88. 3-keto-L-gulonate 6-phosphate decarboxylase, EC 4.1.1.85
   3-keto-L-gulonate-6-phosphate + H+ => CO2 + L-Xylulose 5-phosphate  (cytosol)
   Genes: ECSF_4082 or ECSF_3417

89. L-xylulose 5-phosphate 3-epimerase, EC 5.-.-.-, 5.1.3.22
   L-Xylulose 5-phosphate => L-Ribulose 5-phosphate  (cytosol)
   Genes: ECSF_4083

90. Cytidine hydrolase, EC 3.2.2.3, 3.2.2.8
   Cytidine + H2O => Cytosine + D-Ribose  (cytosol)
   Genes: ECSF_2043 or ECSF_0589 or ECSF_0031

91. Diacetylchitobiose-6-phosphate hydrolase
   Diacetylchitobiose-6-phosphate + H2O => N-Acetyl-D-glucosamine 6-phosphate + N-Acetyl-D-glucosamine  (cytosol)
   Genes: ECSF_1595

92. 2,3-diaminopropionate amonnia lyase, EC 4.3.1.15
   2,3-diaminopropionate + H2O => 2 Ammonium + Pyruvate  (cytosol)
   Genes: ECSF_2667

93. 2,3 dioxo-L-gulonate reductase, EC 1.1.1.130
   2,3-Dioxo-L-gulonate + H+ + NADH => 3-Dehydro-L-gulonate + NAD+  (cytosol)
   Genes: ECSF_3410

94. 3-keto-L-gulonate kinase, EC 2.7.1.53
   3-Dehydro-L-gulonate + ATP => 3-keto-L-gulonate-6-phosphate + ADP + H+  (cytosol)
   Genes: ECSF_3416

95. Dihydropteridine reductase, EC 1.5.1.34
   6,7-Dihydropteridine + 3 H+ + NADPH => NADP+ + 5,6,7,8-tetrahydropteridine  (cytosol)
   Genes: ECSF_0508 Closed in the default model.

96. Dihydropteridine reductase (NADH), EC 1.5.1.34
   6,7-Dihydropteridine + 3 H+ + NADH => NAD+ + 5,6,7,8-tetrahydropteridine  (cytosol)
   Genes: ECSF_0508 Closed in the default model.

97. D(-)-tartrate dehydratase, EC 4.2.1.81
   D-tartrate => H2O + Oxaloacetate  (cytosol)
   Genes: ECSF_1473

98. 2,5-diketo-D-gluconate reductase
   2,5-diketo-D-gluconate + H+ + NADPH => 2-Dehydro-L-gulonate + NADP+  (cytosol)
   Genes: ECSF_0217 or ECSF_2841

99. 2-Dehydro-L-gulonate reductase to gluconate (NADH)
   2-Dehydro-L-gulonate + H+ + NADH => D-Gluconate + NAD+  (cytosol)
   Genes: ECSF_3388

100. 5-dehydro-D-gluconate reductase, EC 1.1.1.69
   5-Dehydro-D-gluconate + H+ + NADPH <=> D-Gluconate + NADP+  (cytosol)
   Genes: ECSF_4154

101. Gluconokinase, EC 2.7.1.12
   ATP + D-Gluconate => 6-Phospho-D-gluconate + ADP + H+  (cytosol)
   Genes: ECSF_4156 or ECSF_3259

102. 2-Dehydro-L-gulonate reductase to gluconate (NADPH)
   2-Dehydro-L-gulonate + H+ + NADPH => D-Gluconate + NADP+  (cytosol)
   Genes: ECSF_3388

103. 2-dehydro-L-gulonate reductase (NADH)
   2-Dehydro-L-gulonate + H+ + NADH => L-Idonate + NAD+  (cytosol)
   Genes: ECSF_3388

104. L-idonate 5-dehydrogenase, EC 1.1.1.264, 1.1.1.366
   5-Dehydro-D-gluconate + H+ + NADH <=> L-Idonate + NAD+  (cytosol)
   Genes: ECSF_4155

105. 2-dehydro-L-gulonate reductase (NADPH)
   2-Dehydro-L-gulonate + H+ + NADPH => L-Idonate + NADP+  (cytosol)
   Genes: ECSF_3388

106. 2,5-diketo-D-gluconate reductase (NADH)
   2,5-diketo-D-gluconate + H+ + NADH => 5-Dehydro-D-gluconate + NAD+  (cytosol)
   Genes: ECSF_3388

107. L-indonate 5-dehydrogenase (NADP), EC 1.1.1.264
   5-Dehydro-D-gluconate + H+ + NADPH => L-Idonate + NADP+  (cytosol)
   Genes: ECSF_4155

108. 2,5-diketo-D-gluconate reductase (NADPH), EC 1.1.1.215
   2,5-diketo-D-gluconate + H+ + NADPH => 5-Dehydro-D-gluconate + NADP+  (cytosol)
   Genes: ECSF_3388

109. Fructose-1-phosphate kinase, EC 2.7.1.56
   ATP + D-Fructose 1-phosphate => ADP + D-Fructose 1,6-bisphosphate + H+  (cytosol)
   Genes: ECSF_2049

110. Glycerol-2-phosphate phosphatase, EC 3.1.3.19
   Glycerol 2-phosphate + H2O => Glycerol + Phosphate  (cytosol)
   Genes: ECSF_2377

111. Glycerol 2-phosphate phosphatase (periplasmic), EC 3.1.3.19
   Glycerol 2-phosphate + H2O => Glycerol + Phosphate  (periplasm)
   Genes: ECSF_3925

112. Galactarate dehydratase, EC 4.2.1.42
   D-Galactarate => 5-Dehydro-4-deoxy-D-glucarate + H2O  (cytosol)
   Genes: ECSF_2964

113. 5-dehydro-4-deoxyglucarate aldolase, EC 4.1.2.20
   5-Dehydro-4-deoxy-D-glucarate => 2-Hydroxy-3-oxopropanoate + Pyruvate  (cytosol)
   Genes: ECSF_2962

114. Hydroxypyruvate isomerase, EC 5.3.1.22
   Hydroxypyruvate <=> 2-Hydroxy-3-oxopropanoate  (cytosol)
   Genes: ECSF_0471

115. Tartronate semialdehyde reductase, EC 1.1.1.60
   2-Hydroxy-3-oxopropanoate + H+ + NADH <=> (R)-Glycerate + NAD+  (cytosol)
   Genes: ECSF_0472 or ECSF_2961

116. L-galactonate oxidoreductase, EC 1.1.1.
   L-Galactonate + NAD+ => H+ + NADH + D-Tagaturonate  (cytosol)
   Genes: ECSF_4292

117. Glucuronate isomerase (D-galacturonate), EC 5.3.1.12
   D-Galacturonate <=> D-Tagaturonate  (cytosol)
   Genes: ECSF_2935

118. Tagaturonate reductase, EC 1.1.1.58
   D-Altronate + NAD+ <=> H+ + NADH + D-Tagaturonate  (cytosol)
   Genes: ECSF_1419

119. Galactonate dehydratase, EC 4.2.1.140, 4.2.1.6
   D-Galactonate => 2-Dehydro-3-deoxy-D-galactonate + H2O  (cytosol)
   Genes: ECSF_3536

120. 2-dehydro-3-deoxygalactonokinase, EC 2.7.1.58, 2.7.1.178
   2-Dehydro-3-deoxy-D-galactonate + ATP => 2-Dehydro-3-deoxy-D-galactonate 6-phosphate + ADP + H+  (cytosol)
   Genes: ECSF_3538

121. Aldose-1-epimerase, EC 5.1.3.3
   Beta D-Galactose => D-Galactose  (periplasm)
   Genes: ECSF_0682

122. A-galactosidase (melibiose), EC 3.2.1.22
   H2O + Melibiose => D-Galactose + D-Glucose  (cytosol)
   Genes: ECSF_3999

123. Galactokinase, EC 2.7.1.6
   ATP + D-Galactose <=> ADP + Alpha-D-Galactose 1-phosphate + H+  (cytosol)
   Genes: ECSF_1934 or ECSF_0683

124. Glucarate dehydratase, EC 4.2.1.40
   D-Glucarate => 5-Dehydro-4-deoxy-D-glucarate + H2O  (cytosol)
   Genes: ECSF_2579 or ECSF_2578

125. Galactitol-1-phosphate dehydrogenase, EC 1.1.1.251
   Galactitol 1-phosphate + NAD+ <=> H+ + NADH + D-Tagatose 6-phosphate  (cytosol)
   Genes: ECSF_1973

126. Phosphofructokinase, EC 2.7.1.11, 2.7.1.144, 2.7.1.56
   ATP + D-Tagatose 6-phosphate => ADP + H+ + D-Tagatose 1,6-biphosphate  (cytosol)
   Genes: ECSF_3776

127. L-fucose isomerase, EC 5.3.1.3
   L-Fucose <=> L-fuculose  (cytosol)
   Genes: ECSF_2593

128. L-fuculokinase, EC 2.7.1.51
   ATP + L-fuculose => ADP + L-Fuculose 1-phosphate + H+  (cytosol)
   Genes: ECSF_2594

129. Glucuronate isomerase (D-glucuronate), EC 5.3.1.12
   D-Glucuronate <=> D-Fructuronate  (cytosol)
   Genes: ECSF_2935

130. Mannonate oxidoreductase, EC 1.1.1.57
   D-Mannonate + NAD+ <=> D-Fructuronate + H+ + NADH  (cytosol)
   Genes: ECSF_4264

131. Hydroxypyruvate reductase (NADH), EC 1.1.1.26, 1.1.1.29, 1.1.1.81
   H+ + Hydroxypyruvate + NADH => (R)-Glycerate + NAD+  (cytosol)
   Genes: ECSF_0932 or ECSF_3388

132. Hydroxypyruvate reductase (NADPH), EC 1.1.1.79, 1.1.1.81
   H+ + Hydroxypyruvate + NADPH => (R)-Glycerate + NADP+  (cytosol)
   Genes: ECSF_0932 or ECSF_3388

133. Acetyl-CoA:hexanoate-CoA transferase, EC 2.8.3.8
   Acetyl-CoA + Hexanoate (n-C6:0) => Acetate + Hexanoyl-CoA (n-C6:0CoA)  (cytosol)
   Genes: ECSF_2103 and ECSF_2104

134. B-galactosidase, EC 3.2.1.23, 3.2.1.108
   H2O + Lactose => D-Galactose + D-Glucose  (cytosol)
   Genes: ECSF_0315

135. B-galactosidase, EC 3.2.1.23, 3.2.1.108
   H2O + Lactose => D-Galactose + D-Glucose  (periplasm)
   Genes: ECSF_2015

136. Lyxose isomerase, EC 5.3.1.-
   L-Lyxose => L-Xylulose  (cytosol)
   Genes: ECSF_3764

137. L-xylulokinase, EC 2.7.1.53
   ATP + L-Xylulose => ADP + H+ + L-Xylulose 5-phosphate  (cytosol)
   Genes: ECSF_0068 or ECSF_3416

138. Malate decarboxylating oxidoreductase (decarboxylating), EC 1.1.1.83
   D-Malate + NAD+ => CO2 + NADH + Pyruvate  (cytosol)
   Genes: dmlA

139. 2-O-alpha-mannosyl-6-phosphate-D-glycerate hydrolase, EC 3.2.1.170
   H2O + 2(alpha-D-Mannosyl-6-phosphate)-D-glycerate => (R)-Glycerate + D-Mannose 6-phosphate  (cytosol)
   Genes: ECSF_0664

140. Mannose 6-phosphate phosphatase
   H2O + D-Mannose 6-phosphate => D-Mannose + Phosphate  (cytosol)
   Genes: ECSF_0746

141. Hexokinase (D-mannose:ATP), EC 2.7.1.1, 2.7.1.7
   ATP + D-Mannose => ADP + H+ + D-Mannose 6-phosphate  (cytosol)

142. Phosphomannomutase, EC 5.4.2.8
   D-Mannose 1-phosphate <=> D-Mannose 6-phosphate  (cytosol)
   Genes: ECSF_1937

143. D-mannonate hydrolyase, EC 4.2.1.8
   D-Mannonate => 2-Dehydro-3-deoxy-D-gluconate + H2O  (cytosol)
   Genes: ECSF_4263

144. Phosphoglycolate phosphatase, EC 3.1.3.18
   2-Phosphoglycolate + H2O => Glycolate + Phosphate  (cytosol)
   Genes: ECSF_3206

145. Glycolate oxidase
   Glycolate + Ubiquinone-8 => Glyoxylate + Ubiquinol-8  (cytosol)
   Genes: ECSF_2803 and ECSF_2801 and ECSF_2802

146. Glycolate oxidase
   Glycolate + Menaquinone 8 => Glyoxylate + Menaquinol 8  (cytosol)
   Genes: ECSF_2803 and ECSF_2801 and ECSF_2802

147. Glycolate oxidase
   2-Demethylmenaquinone 8 + Glycolate => 2-Demethylmenaquinol 8 + Glyoxylate  (cytosol)
   Genes: ECSF_2803 and ECSF_2801 and ECSF_2802

148. Phytase (periplasm)
   6 H2O + Myo-Inositol hexakisphosphate => Myo-Inositol + 6 Phosphate  (periplasm)
   Genes: ECSF_0894

149. 2-Oxobutanoate formate lyase, EC 2.3.1.54
   2-Oxobutanoate + CoA => Formate + Propanoyl-CoA  (cytosol)
   Genes: ((ECSF_0823 and ECSF_2954) and ECSF_2418) or (ECSF_0823 and ECSF_2954)

150. Formyl-CoA Transferase, EC 2.8.3.16
   Formyl-CoA(4-) + Oxalate <=> Formate + Oxalyl-CoA  (cytosol)
   Genes: ECSF_2244

151. Oxalyl-CoA decarboxylase, EC 4.1.1.8
   H+ + Oxalyl-CoA => CO2 + Formyl-CoA(4-)  (cytosol)
   Genes: ECSF_2243

152. Phosphopentomutase 2 (deoxyribose), EC 5.4.2.7
   2-Deoxy-D-ribose 1-phosphate <=> 2-Deoxy-D-ribose 5-phosphate  (cytosol)
   Genes: ECSF_4316

153. Deoxyribose-phosphate aldolase, EC 4.1.2.4
   2-Deoxy-D-ribose 5-phosphate => Acetaldehyde + Glyceraldehyde 3-phosphate  (cytosol)
   Genes: ECSF_4314

154. Ribose 1-phosphokinase
   ATP + Alpha-D-Ribose 1-phosphate => ADP + H+ + D-Ribose 1,5-bisphosphate  (cytosol)

155. Ribose-1,5-bisphosphokinase, EC 2.7.4.23
   ATP + D-Ribose 1,5-bisphosphate => ADP + 5-Phospho-alpha-D-ribose 1-diphosphate  (cytosol)
   Genes: ECSF_3975

156. Ribose 5-phosphate phosphatase
   H2O + Alpha-D-Ribose 5-phosphate => Phosphate + D-Ribose  (periplasm)
   Genes: ECSF_3925

157. L-rhamnose isomerase, EC 5.3.1.14
   L-Rhamnose <=> L-Rhamnulose  (cytosol)
   Genes: ECSF_3764

158. Rhamnulokinase, EC 2.7.1.5
   ATP + L-Rhamnulose => ADP + H+ + L-Rhamnulose 1-phosphate  (cytosol)
   Genes: ECSF_3765

159. L(+)-tartrate dehydratase, EC 4.2.1.32
   L-tartrate => H2O + Oxaloacetate  (cytosol)
   Genes: ECSF_2905 and ECSF_2906

160. Taurine dioxygenase, EC 1.14.11.17
   2-Oxoglutarate + O2 + Taurine => Aminoacetaldehyde + CO2 + H+ + Sulfite + Succinate  (cytosol)
   Genes: ECSF_0332

161. UDP-N-acetyl-D-galactosamine pyrophosphohydrolase (periplasm), EC 3.6.1.45
   H2O + UDP-N-acetyl-D-galactosamine => N-Acetyl-D-galactosamine 1-phosphate + 2 H+ + UMP  (periplasm)
   Genes: ECSF_0440

162. N-acetyl-D-galactosamine 1-phosphatase (periplasm), EC 3.1.3.10
   N-Acetyl-D-galactosamine 1-phosphate + H2O => N-Acetyl-D-galactosamine + Phosphate  (periplasm)

163. UDP-N-acetyl-D-glucosamine pyrophosphohydrolase (periplasm), EC 3.6.1.45
   H2O + UDP-N-acetyl-D-glucosamine => N-Acetyl-D-glucosamine 1-phosphate + 2 H+ + UMP  (periplasm)
   Genes: ECSF_0440

164. N-acetyl-D-glucosamine 1-phosphatase (periplasm), EC 3.1.3.10
   N-Acetyl-D-glucosamine 1-phosphate + H2O => N-Acetyl-D-glucosamine + Phosphate  (periplasm)

165. UDPgalactose pyrophosphohydrolase, EC 3.6.1.45
   H2O + UDPgalactose => Alpha-D-Galactose 1-phosphate + 2 H+ + UMP  (periplasm)
   Genes: ECSF_0440

166. D-galactose 1-phosphatase, EC 3.1.3.94
   Alpha-D-Galactose 1-phosphate + H2O => D-Galactose + Phosphate  (periplasm)
   Genes: ECSF_0908

167. Alpha,alpha-trehalase (periplasm), EC 3.2.1.28
   H2O + Trehalose => 2 D-Glucose  (periplasm)
   Genes: ECSF_1147

168. UDPglucose pyrophosphohydrolase, EC 3.6.1.8, 3.6.1.45, 3.6.1.9
   H2O + UDPglucose => D-Glucose 1-phosphate + 2 H+ + UMP  (periplasm)
   Genes: ECSF_0440

169. UDP-D-glucuronate pyrophosphohydrolase (periplasm)
   H2O + UDP-D-glucuronate => D-Glucuronate 1-phosphate + 2 H+ + UMP  (periplasm)
   Genes: ECSF_0440

170. Glucuronate 1-phosphate phosphatase (periplasm)
   D-Glucuronate 1-phosphate + H2O => D-Glucuronate + Phosphate  (periplasm)

171. Uridine hydrolase, EC 3.2.2.3
   H2O + Uridine => D-Ribose + Uracil  (cytosol)
   Genes: ECSF_2043 or ECSF_0589 or ECSF_0031

172. Deoxyribokinase, EC 2.7.1.15
   ATP + Deoxyribose => 2-Deoxy-D-ribose 5-phosphate + ADP + H+  (cytosol)
   Genes: ECSF_4185

173. D Tagatose 1 phosphate kinase
   ATP + D-Tagatose-1-phosphate => ADP + H+ + D-Tagatose 1,6-biphosphate  (cytosol)
   Genes: ECSF_1585

174. Xylose isomerase, EC 5.3.1.5
   D-Xylose <=> D-Xylulose  (cytosol)
   Genes: ECSF_3400

175. Xylulokinase, EC 2.7.1.17
   ATP + D-Xylulose => ADP + H+ + D-Xylulose 5-phosphate  (cytosol)
   Genes: ECSF_0068 or ECSF_3399

176. Arginine deiminase, EC 3.5.3.6
   L-Arginine + H2O => L-Citrulline + Ammonium  (cytosol)
   Genes: ECSF_4140

177. Chitobiose-6-phosphate hydrolase
   Chitobiose-6-phosphate + H2O => N-Acetyl-D-glucosamine 6-phosphate + N-Acetyl-D-glucosamine  (cytosol)
   Genes: ECSF_1595 Closed in the default model.

178. L-fucose isomerase, EC 5.3.1.3
   D Arabinose <=> D-Ribulose  (cytosol)
   Genes: ECSF_2593

179. Galactosamine-6-phosphate isomerase
   N Acetyl D galactosamine 6 phosphate => D-Tagatose 6-phosphate  (cytosol)
   Genes: ECSF_2979

Subsystem: Alternate Carbon Metabolism